Organism: Rickettsia akari (strain Hartford)

Member: Cysteine desulfurase IscS, gene iscS (A1C_03960), UniProt A8GNU0, EC 2.8.1.7
  (sulfur carrier)-H + L-cysteine = (sulfur carrier)-SH + L-alanine [RHEA:43892]
  Cofactors: pyridoxal 5'-phosphate
  Location: Cytoplasm
  Function: Master enzyme that delivers sulfur to a number of partners involved in Fe-S cluster assembly, tRNA modification or cofactor biosynthesis. Catalyzes the removal of elemental sulfur atoms from cysteine to produce alanine. Functions as a sulfur delivery protein for Fe-S cluster synthesis onto IscU, an Fe-S scaffold assembly protein, as well as other S acceptor proteins.
  Evidence for the pathway: by sequence model

Pathway: iron-sulfur cluster biosynthesis (cofactor biosynthesis) in Rickettsia akari (strain Hartford).
